# PerR - Lactobacillaceae

Organism: Lactobacillaceae
Source: RegPrecise 3
Regulator type: Transcription factor
Regulation mode: repressor
Genomes: Lactobacillus plantarum WCFS1 (8 genes); Pediococcus pentosaceus ATCC 25745 (4 genes); Lactobacillus sakei subsp. sakei 23K (5 genes); Lactobacillus casei ATCC 334 (7 genes); Lactobacillus fermentum IFO 3956 (6 genes); Lactobacillus salivarius subsp. salivarius UCC118 (7 genes); Lactobacillus brevis ATCC 367 (7 genes); Lactobacillus reuteri JCM 1112 (6 genes); Lactobacillus rhamnosus GG (6 genes)
Most common sites: TTATAATTTTTCTAA, TTATAATGATTCTAA, TTAGATTAATTCTAA, TTATATTCGTTCTAA, TTGTAATGGTTATAA, TTAAAATAATTCTAA

Regulated gene orthologs, most conserved first:
- pcl2 (Predicted membrane protein): 7 of 9 genomes (lp_3360, PEPE_0043, LSA1194, LAF_1546, LSL_0409, LVIS_1881, LAR_1418)
- pcl1 (Predicted membrane protein): 7 of 9 genomes (lp_3359, PEPE_0044, LSA1195, LAF_1545, LSL_0410, LVIS_1880, LAR_1417)
- ycnB (Predicted permease): 7 of 9 genomes (PEPE_0503, LSEI_2416, LAF_1361, LSL_1578, LVIS_1917, LAR_1231, LGG_02414)
- cadA (Predicted cation-transporting ATP-ase): 6 of 9 genomes (lp_3327, LSA0969, LSEI_2799, LSL_0169, LVIS_0392, LGG_02803)
- perR (Peroxide stress response transcriptional regulator PerR, Fur family): 6 of 9 genomes (lp_3247, LSA0466, LAF_1362, LSL_1367, LVIS_1882, LAR_1232)
- npr (NADH peroxidase (EC 1.11.1.1)): 5 of 9 genomes (lp_2544, LSA0575, LSEI_0397, LVIS_B09, LGG_00491)
- cueO (Predicted copper oxidase): 4 of 9 genomes (lp_0355, PEPE_0502, LSEI_2417, LGG_02415)
- ybbL (Predicted ABC transporter, ATP-binding protein): 4 of 9 genomes (lp_3225, LSEI_2588, LSL_1684, LGG_02565)
- ybbM (Predicted ABC transporter, permease protein): 4 of 9 genomes (lp_3224, LSEI_2589, LSL_1683, LGG_02566)
- ahpC (Alkyl hydroperoxide reductase protein C (EC 1.6.4.-)): 4 of 9 genomes (LSEI_2506, LAF_0409, LVIS_0086, LAR_1019)
- ahpF (Alkyl hydroperoxide reductase protein F (EC 1.6.4.-)): 2 of 9 genomes (LAF_0410, LAR_1018)

Biological process: Manganese homeostasis; Oxidative stress response; Iron homeostasis
Effector: Iron ion, (Fe2+); Manganese ion, (Mn2+); Hydrogen peroxide
Regulator family: FUR
